Candidate Homo sapiens genes, from OCR of the figure and alias matching: TLR2, TLR6, TLR5, TLR1, TLR4, TIRAP, MYD88, TLR9, TLR7, TRAF6, AK1, TLR3
Candidate Mus musculus genes, from OCR of the figure and alias matching: Tlr2, Tlr6, Tlr5, Tlr1, Tirap, Myd88, Tlr9, Tlr7, Traf6, Ak1, Tlr3, Ds

Caption: TLRs signaling pathway
Paper: Role of the innate immunity in female reproductive tract. Fatemehsadat Amjadi, et al. Adv Biomed Res. 2014;3:1. PMC3928842, F1
Pathway figure: TLRs signaling pathway
